Participants:
- 3beta-androst-5-en-17-one 3-O-(beta-D-glucuronate) [dehydroepiandrosterone 3-O-(β-D-glucuronide)(1−)] (inside): CHEBI:178105; formula C25H35O8, charge -1; SMILES C[C@]12CC[C@H](O[C@@H]3O[C@H](C(=O)[O-])[C@@H](O)[C@H](O)[C@H]3O)CC1=CC[C@@H]1[C@@H]2CC[C@]2(C)C(=O)CC[C@@H]12
- ATP [ATP(4−)]: CHEBI:30616; formula C10H12N5O13P3, charge -4; SMILES Nc1ncnc2c1ncn2[C@@H]1O[C@H](COP(=O)([O-])OP(=O)([O-])OP(=O)([O-])[O-])[C@@H](O)[C@H]1O
- H2O [water]: CHEBI:15377; formula H2O, charge 0; SMILES O
- 3beta-androst-5-en-17-one 3-O-(beta-D-glucuronate) [dehydroepiandrosterone 3-O-(β-D-glucuronide)(1−)] (outside): CHEBI:178105; formula C25H35O8, charge -1; SMILES C[C@]12CC[C@H](O[C@@H]3O[C@H](C(=O)[O-])[C@@H](O)[C@H](O)[C@H]3O)CC1=CC[C@@H]1[C@@H]2CC[C@]2(C)C(=O)CC[C@@H]12
- ADP [ADP(3−)]: CHEBI:456216; formula C10H12N5O10P2, charge -3; SMILES Nc1ncnc2c1ncn2[C@@H]1O[C@H](COP(=O)([O-])OP(=O)([O-])[O-])[C@@H](O)[C@H]1O
- phosphate [hydrogenphosphate]: CHEBI:43474; formula HO4P, charge -2; SMILES O=P([O-])([O-])O
- H(+) [hydron]: CHEBI:15378; formula H, charge 1; SMILES [H+]
Reaction SMILES (left to right): [H][C@@]12CC=C3C[C@@H](O[C@@H]4O[C@H](C(=O)[O-])[C@@H](O)[C@H](O)[C@H]4O)CC[C@]3(C)[C@@]1([H])CC[C@]1(C)C(=O)CC[C@@]21[H].NC1=NC=NC2=C1N=CN2[C@@H]1O[C@H](COP(=O)([O-])OP(=O)([O-])OP(=O)([O-])[O-])[C@@H](O)[C@H]1O.[H]O[H]>>[H][C@@]12CC=C3C[C@@H](O[C@@H]4O[C@H](C(=O)[O-])[C@@H](O)[C@H](O)[C@H]4O)CC[C@]3(C)[C@@]1([H])CC[C@]1(C)C(=O)CC[C@@]21[H].NC1=NC=NC2=C1N=CN2[C@@H]1O[C@H](COP(=O)([O-])OP(=O)([O-])[O-])[C@@H](O)[C@H]1O.O=P([O-])([O-])O.[H+]
Status: approved, transport across a membrane, chemically balanced.

Enzymes curated in Swiss-Prot (7 proteins, 4 organisms):
- Homo sapiens (Human): ABCC3, ATP-binding cassette sub-family C member 3 (O15438; physiological direction left-to-right; experimental; PMID:31704245); ABCC2, ATP-binding cassette sub-family C member 2 (Q92887; physiological direction left-to-right; experimental; PMID:31704245)
- Mus musculus (Mouse): Abcc3, ATP-binding cassette sub-family C member 3 (B2RX12; physiological direction left-to-right; by similarity); Abcc2, ATP-binding cassette sub-family C member 2 (Q8VI47; physiological direction left-to-right; by similarity)
- Oryctolagus cuniculus (Rabbit): ABCC2, ATP-binding cassette sub-family C member 2 (Q28689; physiological direction left-to-right; by similarity)
- Rattus norvegicus (Rat): Abcc3, ATP-binding cassette sub-family C member 3 (O88563; physiological direction left-to-right; by similarity); Abcc2, ATP-binding cassette sub-family C member 2 (Q63120; physiological direction left-to-right; by similarity)

Literature: PMID:31704245

These participants make up RHEA:86835: 3beta-androst-5-en-17-one 3-O-(beta-D-glucuronate)(in) + ATP + H2O = 3beta-androst-5-en-17-one 3-O-(beta-D-glucuronate)(out) + ADP + phosphate + H(+)
Specific form of: a beta-D-glucuronoside(in) + ATP + H2O = a beta-D-glucuronoside(out) + ADP + phosphate + H(+) (RHEA:86935)
